Curated chemical-gene interactions, Comparative Toxicogenomics Database
Organism: Rattus norvegicus

The compound affects the localization of protein:
- Aqp4 (PMID 18406487)

The compound results in increased expression of protein:
- Aqp4 (PMID 18406487)

The compound results in increased expression of mRNA:
- Pdyn (PMID 24008352)

Interactions in context:
- [the compound co-treated with Cycloheximide] results in increased expression of AQP4 protein (PMID 18406487)
- AQP9 protein results in increased uptake of the compound (PMID 9733774)
- Dietary Fats affects the reaction [INS1 protein results in increased secretion of the compound] (PMID 21394550)
- INS1 protein results in increased secretion of the compound (PMID 21394550)
- AR C155858 inhibits the reaction [SLC16A1 protein results in increased transport of the compound] (PMID 19929853)
- Protons promotes the reaction [SLC16A1 protein results in increased import of the compound] (PMID 10579682)
- SLC16A1 protein results in increased import of the compound (PMID 10579682)
- SLC16A1 protein results in increased transport of the compound (PMID 10714609, 19929853)
- SLC16A1 protein results in increased uptake of the compound (PMID 11785685)
- the compound promotes the reaction [SLC22A12 protein affects the transport of Uric Acid] (PMID 21074513)

Effects on cell and tissue processes:
- [Carticaine affects carboxylic acid metabolic process] which results in increased abundance of the compound, in Schwann Cells, Cell Line, Transformed (PMID 39580065)
- [Lidocaine affects carboxylic acid metabolic process] which results in increased abundance of the compound, in Schwann Cells, Cell Line, Transformed (PMID 39580065)
- [Carticaine affects carboxylic acid transport] which results in increased secretion of the compound, in Schwann Cells, Cell Line, Transformed (PMID 39580065)
- Clomipramine inhibits the reaction [[the compound co-treated with Pyruvic Acid co-treated with Palmitic Acid] results in increased cellular respiration], in Liver (PMID 37217012)
- Clomipramine inhibits the reaction [[the compound co-treated with Pyruvic Acid] results in increased cellular respiration], in Liver (PMID 37217012)
- [the compound co-treated with Pyruvic Acid co-treated with Palmitic Acid] results in increased cellular respiration, in Liver (PMID 37217012)
- [the compound co-treated with Pyruvic Acid] results in increased cellular respiration, in Liver (PMID 37217012)
- [the compound co-treated with Pyruvic Acid co-treated with Palmitic Acid] results in increased detection of carbon dioxide, in Liver (PMID 37217012)
- [[the compound co-treated with Pyruvic Acid co-treated with Palmitic Acid] results in increased detection of carbon dioxide] which results in increased abundance of Carbon Dioxide, in Liver (PMID 37217012)
- Ketoprofen inhibits the reaction [the compound results in decreased dopamine biosynthetic process], in Nucleus Accumbens (PMID 24008352)
- the compound results in decreased dopamine biosynthetic process, in Nucleus Accumbens (PMID 24008352)
- Morphine inhibits the reaction [the compound results in decreased dopamine biosynthetic process], in Nucleus Accumbens (PMID 24008352)
- [Saccharin affects generation of precursor metabolites and energy] which results in decreased abundance of the compound, in Plasma (PMID 35588986)
- Azure A inhibits the reaction [[the compound co-treated with Pyruvic Acid] results in increased gluconeogenesis], in Liver (PMID 33775737)
- Clomipramine inhibits the reaction [[[the compound co-treated with Pyruvic Acid co-treated with Palmitic Acid] results in increased gluconeogenesis] which results in increased abundance of Glucose], in Liver (PMID 37217012)
- Clomipramine inhibits the reaction [[[the compound co-treated with Pyruvic Acid] results in increased gluconeogenesis] which results in increased abundance of Glucose], in Liver (PMID 37217012)
- [[the compound co-treated with Pyruvic Acid co-treated with Palmitic Acid] results in increased gluconeogenesis] which results in increased abundance of Glucose, in Liver (PMID 37217012)
- [the compound co-treated with Pyruvic Acid] results in increased gluconeogenesis, in Liver (PMID 33775737, 37217012)
- [[the compound co-treated with Pyruvic Acid] results in increased gluconeogenesis] which results in increased abundance of Glucose, in Liver (PMID 37217012)
- [Azure A results in increased glycolytic process] which results in increased abundance of the compound, in Liver (PMID 33775737)
- [Chlordan results in increased lactate biosynthetic process] which results in increased abundance of the compound, in Sertoli Cells, Cell Line, Transformed (PMID 31704469)
- N-(oxo-5,6-dihydrophenanthridin-2-yl)-N,N-dimethylacetamide hydrochloride inhibits the reaction [[Streptozocin results in increased lactate biosynthetic process] which results in increased abundance of the compound], in Sciatic Nerve (PMID 15298348)
- [N-(oxo-5,6-dihydrophenanthridin-2-yl)-N,N-dimethylacetamide hydrochloride results in decreased lactate biosynthetic process] which results in decreased abundance of the compound, in Sciatic Nerve (PMID 15298348)
- [Streptozocin results in increased lactate biosynthetic process] which results in increased abundance of the compound, in Sciatic Nerve (PMID 15298348)
- [4'-methoxy-1-naphthylfenoterol affects lactate metabolic process] which results in decreased abundance of the compound, in Neuroglia, Cell Line, Tumor (PMID 28741686)
- Acetates inhibits the reaction [[[Streptozocin co-treated with Fructose] affects lactate metabolic process] which results in increased abundance of the compound], in Plasma (PMID 34656705)
- [Acrolein affects lactate metabolic process] which results in increased abundance of the compound, in Lung (PMID 35150775)
- [[Aflatoxin B1 co-treated with Ethanol] affects lactate metabolic process] which results in increased abundance of the compound, in Liver (PMID 35608386)
- [Alanine affects lactate metabolic process] which results in increased abundance of the compound, in Liver (PMID 37217012)
- [aluminum phosphide affects lactate metabolic process] which results in increased abundance of the compound, in Heart (PMID 34569344)
- Amiloride inhibits the reaction [[Doxorubicin affects lactate metabolic process] which results in increased abundance of the compound], in Hippocampus (PMID 34656704)
- [Azure A affects lactate metabolic process] which results in increased abundance of the compound, in Liver (PMID 33775737)
- [bisphenol A affects lactate metabolic process] which results in decreased abundance of the compound, in Serum (PMID 35560535)
- [[cadmium acetate results in increased abundance of Cadmium] which affects lactate metabolic process] which results in decreased abundance of the compound, in Testis (PMID 33404196)
- [chromium hexavalent ion affects lactate metabolic process] which results in decreased abundance of the compound, in Seminiferous Tubules (PMID 32679048)
- [Clay affects lactate metabolic process] which results in decreased abundance of the compound, in Liver (PMID 34517062)
- Clomipramine affects the reaction [[Glucose affects lactate metabolic process] which results in increased abundance of the compound], in Liver (PMID 37217012)
- Clomipramine inhibits the reaction [[Alanine affects lactate metabolic process] which results in increased abundance of the compound], in Liver (PMID 37217012)
- Clomipramine inhibits the reaction [[Fructose affects lactate metabolic process] which results in increased abundance of the compound], in Liver (PMID 37217012)
- [Doxorubicin affects lactate metabolic process] which results in decreased abundance of the compound, in Serum (PMID 34273911)
- [Doxorubicin affects lactate metabolic process] which results in increased abundance of the compound, in Hippocampus (PMID 34656704)
- [Doxorubicin affects lactate metabolic process] which results in increased abundance of the compound, in Myocytes, Cardiac, Cell Line, Transformed (PMID 36805482)
- [efavirenz co-treated with Lamivudine co-treated with Tenofovir] promotes the reaction [[[isoniazid, pyrazinamide, rifampin drug combination co-treated with Ethambutol] results in increased lactate metabolic process] which results in increased abundance of the compound], in Testis (PMID 34118364)
- [[efavirenz co-treated with Lamivudine co-treated with Tenofovir] results in increased lactate metabolic process] which results in increased abundance of the compound, in Testis (PMID 34118364)
- [ershiwuwei shanhu affects lactate metabolic process] which results in decreased abundance of the compound, in Liver (PMID 34517062)
- [ershiwuwei shanhu affects lactate metabolic process] which results in increased abundance of the compound, in Serum (PMID 34517062)
- [Ethanol affects lactate metabolic process] which results in increased abundance of the compound, in Liver (PMID 35608386)
- Exenatide inhibits the reaction [[aluminum phosphide affects lactate metabolic process] which results in increased abundance of the compound], in Heart (PMID 34569344)
- [Fructose affects lactate metabolic process] which results in increased abundance of the compound, in Liver (PMID 37217012)
- [Genistein affects lactate metabolic process] which results in decreased abundance of the compound, in Plasma (PMID 39954026)
- [Glucose affects lactate metabolic process] which results in increased abundance of the compound, in Liver (PMID 37217012)
- [[isoniazid, pyrazinamide, rifampin drug combination co-treated with Ethambutol] results in increased lactate metabolic process] which results in increased abundance of the compound, in Testis (PMID 34118364)
- O-1602 compound inhibits the reaction [[4'-methoxy-1-naphthylfenoterol affects lactate metabolic process] which results in decreased abundance of the compound], in Neuroglia, Cell Line, Tumor (PMID 28741686)
- puerarin inhibits the reaction [[[cadmium acetate results in increased abundance of Cadmium] which affects lactate metabolic process] which results in decreased abundance of the compound], in Testis (PMID 33404196)
- Sildenafil Citrate inhibits the reaction [[[Aflatoxin B1 co-treated with Ethanol] affects lactate metabolic process] which results in increased abundance of the compound], in Liver (PMID 35608386)
- [[Streptozocin co-treated with Fructose] affects lactate metabolic process] which results in increased abundance of the compound, in Plasma (PMID 34656705)
- Tadalafil inhibits the reaction [[[Aflatoxin B1 co-treated with Ethanol] affects lactate metabolic process] which results in increased abundance of the compound], in Liver (PMID 35608386)
- [bicalutamide affects lactic acid secretion] which results in increased secretion of the compound, in Mesangial Cells, Cell Line, Extracellular Fluid (PMID 35151640)
- [[Dichlorodiphenyl Dichloroethylene co-treated with Dietary Fats] results in increased lactic acid secretion] which results in increased abundance of the compound, in Plasma (PMID 28572628)
- [fipronil results in increased L-alanine oxidation to D-lactate and ammonia] which results in increased abundance of the compound, in Liver (PMID 25943759)
- [Chlorpyrifos affects metabolic process] which results in decreased abundance of the compound, in Plasma (PMID 32179266)
- [the compound results in increased pH reduction] which results in increased negative regulation of heart rate, in Heart (PMID 29069465)
- Azure A promotes the reaction [[[the compound co-treated with Pyruvic Acid] affects oxygen transport] which results in increased uptake of Oxygen], in Liver (PMID 33775737)
- [the compound co-treated with Pyruvic Acid] affects oxygen transport, in Liver (PMID 33775737)
- [[the compound co-treated with Pyruvic Acid] affects oxygen transport] which results in increased uptake of Oxygen, in Liver (PMID 33775737)
- the compound results in increased pH reduction, in Heart (PMID 29069465)
- the compound results in increased positive regulation of gluconeogenesis, in Liver (PMID 24287564)
- [the compound results in increased positive regulation of gluconeogenesis] which results in increased secretion of Glucose, in Liver (PMID 24287564)
- [the compound results in increased positive regulation of gluconeogenesis] which results in increased secretion of Pyruvic Acid, in Liver (PMID 24287564)
- Synephrine inhibits the reaction [[the compound results in increased positive regulation of gluconeogenesis] which results in increased secretion of Pyruvic Acid], in Liver (PMID 24287564)
- Synephrine promotes the reaction [the compound results in increased positive regulation of gluconeogenesis], in Liver (PMID 24287564)
- Synephrine promotes the reaction [[the compound results in increased positive regulation of gluconeogenesis] which results in increased secretion of Glucose], in Liver (PMID 24287564)
- Calcium deficiency inhibits the reaction [[Synephrine results in increased positive regulation of glucose catabolic process to lactate via pyruvate] which results in increased secretion of the compound], in Liver (PMID 24287564)
- Prazosin inhibits the reaction [[Synephrine results in increased positive regulation of glucose catabolic process to lactate via pyruvate] which results in increased secretion of the compound], in Liver (PMID 24287564)
- Propranolol inhibits the reaction [[Synephrine results in increased positive regulation of glucose catabolic process to lactate via pyruvate] which results in increased secretion of the compound], in Liver (PMID 24287564)
- [Synephrine results in increased positive regulation of glucose catabolic process to lactate via pyruvate] which results in increased secretion of the compound, in Liver (PMID 24287564)
- Yohimbine inhibits the reaction [[Synephrine results in increased positive regulation of glucose catabolic process to lactate via pyruvate] which results in increased secretion of the compound], in Liver (PMID 24287564)
- [fipronil results in increased positive regulation of glycolytic process] which results in increased abundance of the compound, in Liver (PMID 25943759)
- [Rotenone results in increased positive regulation of glycolytic process] which results in increased abundance of the compound, in Myocytes, Cardiac, Cell Line, Transformed (PMID 33137417)
- the compound results in increased positive regulation of oxygen metabolic process, in Liver (PMID 24287564)
- [the compound results in increased positive regulation of oxygen metabolic process] which results in increased uptake of Oxygen, in Liver (PMID 24287564)
- Synephrine promotes the reaction [the compound results in increased positive regulation of oxygen metabolic process], in Liver (PMID 24287564)
- Synephrine promotes the reaction [[the compound results in increased positive regulation of oxygen metabolic process] which results in increased uptake of Oxygen], in Liver (PMID 24287564)
- the compound results in increased proton motive force-driven ATP synthesis, in Testis, Spermatids (PMID 7251582)
- Rotenone inhibits the reaction [the compound results in increased proton motive force-driven ATP synthesis], in Testis, Spermatids (PMID 7251582)
- [Quercetin affects regulation of carbohydrate metabolic process] which results in increased abundance of the compound, in Serum (PMID 21250691)
- [3-(2,2,2-trimethylhydrazine)propionate affects response to activity] which affects the abundance of the compound, in Plasma (PMID 27559315)
- [3-(2,2,2-trimethylhydrazine)propionate affects response to activity] which affects the abundance of the compound, in Muscle, Skeletal (PMID 27559315)
- the compound results in increased translation, in Testis, Spermatids (PMID 7251582)
- the compound results in decreased xenobiotic transport across blood-brain barrier, in Blood-Brain Barrier (PMID 2117062)
- [the compound results in decreased xenobiotic transport across blood-brain barrier] which results in decreased transport of Acetic Acid, in Blood-Brain Barrier (PMID 2117062)
- [the compound results in decreased xenobiotic transport across blood-brain barrier] which results in decreased transport of Salicylic Acid, in Blood-Brain Barrier (PMID 2117062)

Compound: Lactic Acid (MeSH D019344)
